KISS1R: pathway-derived functional interactions
Reactome functional interaction network. Organism: Homo sapiens.

KISS1R is acted on by [catalysis, shared input] CYSLTR1, CYSLTR2.
KISS1R is functionally linked, without direction, to [same complex, shared input] GNA11, GNA14, GNA15, GNAQ, GNB1, GNG2, KISS1.